PLEKHA3, pleckstrin homology domain containing, family A (phosphoinositide binding specific) member 3 (Homo sapiens)
============================================================

Lipid-related gene in the LIPID MAPS Proteome Database (LMP001912). Gene ID 65977. UniProt Q9HB20.

Synonyms: FAPP1
Alternate names: pleckstrin homology domain-containing family A member 3; FAPP-1; four-phosphate-adaptor protein 1; PH domain-containing family A member 3; phosphoinositol 4-phosphate adapter protein 1; phosphatidylinositol-four-phosphate adapter protein 1; pleckstrin homology domain-containing, family A (phosphoinositide binding specific) member 3
Map Location: 2q31.2
Function: Involved in Golgi to cell surface membrane traffic. Induces membrane tubulation. Binds preferentially to phosphatidylinositol 4-phosphate (PtdIns4P).
Similarity: Contains 1 PH domain. {ECO
Subcellular Location: Golgi apparatus, trans-Golgi network membrane ; Peripheral membrane protein .
Subunit: Interacts with GTP-bound ARF1.
Tissue Specificity: Widely expressed.
GO function: 1-phosphatidylinositol binding (IEA); phospholipid binding (IDA)
GO component: Golgi apparatus (IDA); membrane (IEA)
Domains: Pleckstrin homology domain; Pleckstrin homology-like domain